A mathematical model

Compartments: cell (size 1) GO:0005623

Species
- cytosolic calcium concentration: symbol c; initial 0.3; CHEBI:29108; KEGG C00076
- cAMP: initial 1; CHEBI:17489; KEGG C00575
- ER calcium concentration: symbol cer; initial 260; CHEBI:29108; KEGG C00076

Reactions
1. reaction_0000001: (nothing) => cytosolic calcium concentration
   rate = cell * f * (jertot + jmemtot)
   GO:0051480
2. reaction_0000002: (nothing) => ER calcium concentration
   rate = (-fer) * sigmav * jertot * cell
   GO:0032469
3. reaction_000003: (nothing) => cAMP
   rate = cell * ETswitch * (cAMPlow - cAMP) / taudir
   GO:0004016, GO:0030817

Rules and equations
- d(h)/dt = (hinf - h) / tauh
- d(inh)/dt = ETswitch * (0.2 - inh) / taudir
- d(V)/dt = (-ica - ik - igirk) / cm
- d(n)/dt = lambda * (ninf - n) / taun
- jerip3 = o * (cer - c)
- perl_inf = inh * cAMP * c^4 / (ki^4 + c^4)
- jertot = jerleak + jerip3 - kserca * c
- jerleak = perl * (cer - c)
- jmemtot = -(alpha * gca * 1 / (1 + exp((vm - V) / sm)) * (V - vca) + kc * c)
- o = ainf^3 * binf^3 * hinfer^3
- binf = IP3 / (IP3 + dip3)
- jerp = kserca * c
- hinfer = 1 / (1 + c / dinh)
- ainf = 1 / (1 + dact / c)
- ik = gk * n * (V - vk)
- igirk = girk * h * (V - vk)
- ica = gca * minf * (V - vca)
- hinf = 1 / (1 + exp((vh - V) / sh))
- ninf = 1 / (1 + exp((vn - V) / sn))
- minf = 1 / (1 + exp((vm - V) / sm))

Parameters
ETswitch = 0; IP3 = 0; V (voltage) = -60; alpha = 4.5e-06; cAMPlow = 0.2; cm = 5300; dact = 0.35; dinh = 0.4; dip3 = 0.5; f = 0.01; fer = 0.01; gca = 2000
girk = 1000; gk = 3500; h = 0; inh (variable for direct inhibition of secretion) = 1; kc = 0.15; ki = 0.5; kserca = 0.4; lambda = 1.25; n (delayed rectifier activation) = 0; perl = 0.0005; sh = 70; sigmav = 10
sm = 12; sn = 5; taudir = 20000; tauh = 20; taun = 20; vca = 25; vh = -20; vk = -75; vm = -20; vn = -16

Events
- ET-1 switch: when time > 60000, set ETswitch = 1, girk = 3000, IP3 = 0.3

This is bertram1 (SBML model, repository ICB-DCM/solverstudy).